bxe (ZFIN:ZDB-GENE-070117-2465)
Organism: Danio rerio
Type: Gene Ontology causal activity model

Annotated activities:
- ZDB-GENE-070117-2465 acts causally upstream of or within ear morphogenesis [PMID 9007244]